A compound

Properties:
  Formula: (C14H21NO17S2)n

Reactions:
  3'-Phosphoadenylyl sulfate + Dermatan 4-sulfate <=> Adenosine 3',5'-bisphosphate + this compound (R10868, EC 2.8.2.33)

Name of this compound: Dermatan 4,6-sulfate
KEGG compound C20909

Cross-references:
  PubChem: 254741372
